arachidonate:oxygen oxidoreductase
KEGG reaction R01590

## Equation
Arachidonate + 2 Oxygen <=> Prostaglandin G2

## Compounds
Oxygen (C00007, O2)
Arachidonate (C00219, C20H32O2)
Prostaglandin G2 (C05956, C20H32O6)

## Substrate-product pairs
Arachidonate / Prostaglandin G2 (RC00559)

## Pathways
Arachidonic acid metabolism (map00590)
Metabolic pathways (map01100)

## Enzymes
prostaglandin-endoperoxide synthase (EC 1.14.99.1)

## Orthologs
prostaglandin-endoperoxide synthase 1 (PTGS1, COX1, K00509): human PTGS1
prostaglandin-endoperoxide synthase 2 (PTGS2, COX2, K11987): human PTGS2

## Comment
the former part (dioxygenase x2) of multi-step reaction (see R01599, R01590+R00073)
subsequently R00073
